Complex: Norrin receptor complex
Species: Homo sapiens
Database: CORUM
Description: Overexpressed TSPAN12 associates with the Norrin-receptor complex and significantly increases Norrin/beta-catenin but not Wnt/beta-catenin signaling.
Synonyms: FZD4-LRP5-NDP-TSPAN12 complex
Functions: plasma membrane; cell surface receptor signaling pathway
Cell line: HEK 293 cells
Purification: anti tag coimmunoprecipitation; electron microscopy
Reference: PMID 19837033

Subunits (4):
- FZD4 (frizzled class receptor 4): Frizzled-4
- LRP5 (LDL receptor related protein 5): Low-density lipoprotein receptor-related protein 5
- NDP (norrin cystine knot growth factor NDP): Norrin
- TSPAN12 (tetraspanin 12): Tetraspanin-12
